Curated chemical-gene interactions, Comparative Toxicogenomics Database
Organism: Cricetulus griseus

Interactions in context:
- the compound promotes the reaction [FGF2 protein binds to FGFR1 protein] (PMID 12440867)

Compound: Heparin (MeSH D006493)
